PfEMP1 domain architectures

Organism: Plasmodium falciparum 3D7
Source: Malaria Parasite Metabolic Pathways (MPMP)

Roles in the map and the genes that fill them:
- PfEMP1: PF3D7_0100100 (erythrocyte membrane protein 1, PfEMP1)
- Type 10: PF3D7_1100200 (erythrocyte membrane protein 1, PfEMP1)
- Type 11: PF3D7_0800300 (erythrocyte membrane protein 1, PfEMP1)
- Type 12: PF3D7_0400100 (erythrocyte membrane protein 1, PfEMP1)
- Type 13: PF3D7_1200600 (erythrocyte membrane protein 1, PfEMP1)
- Type 14: PF3D7_0733000 (erythrocyte membrane protein 1, PfEMP1)
- Type 15: PF3D7_0712400 (erythrocyte membrane protein 1, PfEMP1)
- Type 16: PF3D7_0200100 (erythrocyte membrane protein 1, PfEMP1)
- Type 17: PF3D7_0533100 (erythrocyte membrane protein 1 PfEMP1 VAR-UPSA2)
- Type 1a: PF3D7_0115700 (erythrocyte membrane protein 1, PfEMP1); PF3D7_0223500 (erythrocyte membrane protein 1, PfEMP1); PF3D7_0300100 (erythrocyte membrane protein 1, PfEMP1); PF3D7_0324900 (erythrocyte membrane protein 1, PfEMP1); PF3D7_0412400 (erythrocyte membrane protein 1, PfEMP1); PF3D7_0412700 (erythrocyte membrane protein 1, PfEMP1); PF3D7_0421300 (erythrocyte membrane protein 1, PfEMP1); PF3D7_0426000 (erythrocyte membrane protein 1, PfEMP1); PF3D7_0500100 (erythrocyte membrane protein 1, PfEMP1); PF3D7_0632800 (erythrocyte membrane protein 1, PfEMP1); PF3D7_0700100 (erythrocyte membrane protein 1, PfEMP1); PF3D7_0711700 (erythrocyte membrane protein 1, PfEMP1); PF3D7_0712600 (erythrocyte membrane protein 1, PfEMP1); PF3D7_0712900 (erythrocyte membrane protein 1, PfEMP1); PF3D7_0800100 (erythrocyte membrane protein 1, PfEMP1); PF3D7_0808700 (erythrocyte membrane protein 1, PfEMP1); PF3D7_0809100 (erythrocyte membrane protein 1, PfEMP1); PF3D7_0833500 (erythrocyte membrane protein 1, PfEMP1); PF3D7_1041300 (erythrocyte membrane protein 1, PfEMP1); PF3D7_1100100 (erythrocyte membrane protein 1, PfEMP1); PF3D7_1200100 (erythrocyte membrane protein 1, PfEMP1); PF3D7_1240400 (erythrocyte membrane protein 1, PfEMP1); PF3D7_1240600 (erythrocyte membrane protein 1, PfEMP1); PF3D7_1255200 (erythrocyte membrane protein 1, PfEMP1); PF3D7_1300100 (erythrocyte membrane protein 1, PfEMP1); PF3D7_1373500 (erythrocyte membrane protein 1, PfEMP1)
- Type 1b: PF3D7_0412900 (erythrocyte membrane protein 1, PfEMP1); PF3D7_0413100 (erythrocyte membrane protein 1, PfEMP1); PF3D7_0420700 (erythrocyte membrane protein 1, PfEMP1); PF3D7_0420900 (erythrocyte membrane protein 1, PfEMP1); PF3D7_0421100 (erythrocyte membrane protein 1, PfEMP1); PF3D7_0712000 (erythrocyte membrane protein 1, PfEMP1); PF3D7_0712300 (erythrocyte membrane protein 1, PfEMP1); PF3D7_0712800 (erythrocyte membrane protein 1, PfEMP1); PF3D7_0808600 (erythrocyte membrane protein 1, PfEMP1); PF3D7_0900100 (erythrocyte membrane protein 1, PfEMP1); PF3D7_0937800 (erythrocyte membrane protein 1, PfEMP1); PF3D7_1000100 (erythrocyte membrane protein 1, PfEMP1); PF3D7_1219300 (erythrocyte membrane protein 1, PfEMP1)
- Type 2a: PF3D7_1200400 (erythrocyte membrane protein 1, PfEMP1)
- Type 2b: PF3D7_0600200 (erythrocyte membrane protein 1, PfEMP1)
- Type 2c: PF3D7_0800200 (erythrocyte membrane protein 1, PfEMP1)
- Type 3: PF3D7_0100300 (erythrocyte membrane protein 1, PfEMP1); PF3D7_0600400 (erythrocyte membrane protein 1, PfEMP1); PF3D7_0937600 (erythrocyte membrane protein 1, PfEMP1)
- Type 4: PF3D7_0425800 (erythrocyte membrane protein 1, PfEMP1)
- Type 5: PF3D7_0617400 (erythrocyte membrane protein 1, PfEMP1); PF3D7_1240300 (erythrocyte membrane protein 1, PfEMP1)
- Type 6: PF3D7_0632500 (erythrocyte membrane protein 1, PfEMP1)
- Type 7: PF3D7_1300300 (erythrocyte membrane protein 1, PfEMP1)
- Type 8: PF3D7_0400400 (erythrocyte membrane protein 1, PfEMP1)
- Type 9: PF3D7_1150400 (erythrocyte membrane protein 1, PfEMP1)

Category: Cell-Cell Interactions > Cytoadherence
